SERTAD3 (SERTA domain containing 3)
Signalling relations curated in SPIKE. Organism: Homo sapiens.

Interacts with: USHBP1 (IP) [PMID 16189514, 16713569]